Modules of core PPI networks of baicalein against HCC
Network Pharmacology and Bioinformatics Approach Reveals the Therapeutic Mechanism of Action of Baicalein in Hepatocellular Carcinoma. Chongyang Ma, et al. Evid Based Complement Alternat Med. 2019;2019:7518374. PMC6390240, Figure 4

Modules of core PPI networks of baicalein against HCC. (a) One module was related to beta-catenin-TCF complex assembly, response to unfolded protein, and ERBB2 signaling pathway. (b) The other module was related to regulation of signal transduction by p53, regulation of cell death, and intrinsic apoptotic signaling pathway.

Possible Homo sapiens genes, matched automatically to the figure's text: CAND1, CDK2, TRIM28, YWHAQ, EGFR, HSP90AA1, FUS, HSP90AB1, ERBB2, FN1, HSPA1B, HSPA1A, TP53, NTRK1, OBSL1, BRCA1, MDM2, CDK1, TUBB, EEF1A1
